CSNK1A1: innate immunity interactions
Curated in InnateDB. Organism: Homo sapiens.

- CTNNB1 physically interacts with CSNK1A1 (physical interaction). coimmunoprecipitation, kidney cell line, PMID 17208333